EC 3.2.1.21: beta-glucosidase (BRENDA) (part 28 of 32)
Reaction: Hydrolysis of terminal, non-reducing beta-D-glucosyl residues with release of beta-D-glucose

Protein in Hanseniaspora uvarum: diverse strains isolated from sicilian wines and musts, e.g. strains CBS314 and Y8 with high enzyme activity [Barbagallo 2004]
Substrates and products in Hanseniaspora uvarum: 4-nitrophenyl beta-D-glucopyranoside + H2O -> 4-nitrophenol + beta-D-glucose [Barbagallo 2004]
Activators (+) in Hanseniaspora uvarum: ethanol (activation depends on the yeast strain, e.g. strain Y8 shows 5fold increased activity at 14% ethanol in wine solution, overview) [Barbagallo 2004]
Inhibitors (-) in Hanseniaspora uvarum: ethanol (inhibition at concentration below 10%, inhibition of 40-60% at about 12-14% ethanol in wine solution of strain CBS314, depends on the yeast strain, overview) [Barbagallo 2004]; no inhibition by D-glucose and D-fructose [Barbagallo 2004]
KM in Hanseniaspora uvarum: 0.61-0.71 mM for 4-nitrophenyl beta-D-glucoside (enzymes from several different strains) [Barbagallo 2004]
Specific activity in Hanseniaspora uvarum: comparison of enzyme activity in isolated strains from wines and musts with activity of a commercial preparation from Aspergillus niger [Barbagallo 2004]
pH optimum in Hanseniaspora uvarum: 5 [Barbagallo 2004]
pH range in Hanseniaspora uvarum: 4-6.5 (strain CBS314) [Barbagallo 2004]; 4-5 (strain Y8) [Barbagallo 2004]
Temperature optimum in Hanseniaspora uvarum: 20 °C (strain Y8) [Barbagallo 2004]; 25 °C (strain CBS314) [Barbagallo 2004]
Temperature range in Hanseniaspora uvarum: 10-35 °C [Barbagallo 2004]
Storage in Hanseniaspora uvarum: 20°C, enzyme in wine solution, stable for at least 40 days [Barbagallo 2004]
Names used in Hanseniaspora uvarum: betaG [Barbagallo 2004]

Protein in Aspergillus pulverulentus: isolated from soil [Mase 2004]
Substrates and products in Aspergillus pulverulentus: the enzyme is active with a broad range of beta-linked glucosides, but not with alpha-linked saccharides, the enzyme hydrolyses some isoflavones to aglycone and beta-D-glucose, but shows no hydrolysis of isoflavones with 6''-O-acetyl and 6''-O-malonyl glucosides [Mase 2004]
Inhibitors (-) in Aspergillus pulverulentus: Hg2+ (complete inhibition) [Mase 2004]; SDS (complete inhibition) [Mase 2004]
Specific activity in Aspergillus pulverulentus: 308 µmol/min/mg (purified enzyme) [Mase 2004]
Subunits in Aspergillus pulverulentus: dimer (2 * 118000, SDS-PAGE) [Mase 2004]
Molecular weight in Aspergillus pulverulentus: 118000 Da (2 * 118000, SDS-PAGE) [Mase 2004]; 240000 Da (gel filtration) [Mase 2004]
pH optimum in Aspergillus pulverulentus: 4 [Mase 2004]
Temperature optimum in Aspergillus pulverulentus: 60 °C [Mase 2004]
pI in Aspergillus pulverulentus: 4.5 [Mase 2004]
pH stability in Aspergillus pulverulentus: 3-7 (stable) [Mase 2004]
Thermal stability in Aspergillus pulverulentus: 50 °C (stable up to) [Mase 2004]
Purification in Aspergillus pulverulentus: 18fold by ammonium sulfate fractionation, ion exchange and adsorption chromatography, and gel filtration to homogeneity [Mase 2004]
Application in Aspergillus pulverulentus: nutrition (the enzyme is useful in tofu production where it hydrolyses isoflavone glucosides allowing the preparation of aglycone isoflavone-enriched tofu) [Mase 2004]

Protein in Linum usitatissimum: studied in [Fan 1985]
Substrates and products in Linum usitatissimum: linustatin + H2O -> linamarin + D-glucose [Fan 1985]; neolinustatin + H2O -> lotaustralin + D-glucose [Fan 1985]
Inhibitors (-) in Linum usitatissimum: D-glucono-1,5-lactone (i.e. delta-gluconolactone) [Fan 1985]; linustatin [Fan 1985]; neolinustatin [Fan 1985]
Ki in Linum usitatissimum: 0.11 mM for D-glucono-1,5-lactone (pH 6, 30°C) [Fan 1985]; 5 mM for neolinustatin (pH 6, 30°C) [Fan 1985]; 10 mM for linustatin (pH 6, 30°C) [Fan 1985]
KM in Linum usitatissimum: 2.6 mM for linustatin (pH 6, 30°C) [Fan 1985]
Post-translational modification in Linum usitatissimum: glycoprotein [Fan 1985]
Subunits in Linum usitatissimum: heterodimer (alphabeta, 1*39000, 1*19000) [Fan 1985]
Molecular weight in Linum usitatissimum: 58000 Da (alpha=39000 Da, beta=19000 Da, chromatography on P-100 and S-300 columns) [Fan 1985]
pH range in Linum usitatissimum: 4-6 [Fan 1985]
Names used in Linum usitatissimum: linustatinase [Fan 1985]

Protein in Bacillus subtilis: studied in [Tiwari 2017]
Substrates and products in Bacillus subtilis: 4-nitrophenyl beta-D-glucopyranoside + H2O -> 4-nitrophenol + beta-D-glucose [Tiwari 2017]
Inhibitors (-) in Bacillus subtilis: D-glucose (1 M, 70% residual activity) [Tiwari 2017]
KM in Bacillus subtilis: 3.9 mM for 4-nitrophenyl beta-D-glucopyranoside (pH 5.0, temperature not specified in the publication) [Tiwari 2017]
kcat in Bacillus subtilis: 3.1 s-1 for 4-nitrophenyl beta-D-glucopyranoside (pH 5.0, temperature not specified in the publication) [Tiwari 2017]
Specific activity in Bacillus subtilis: 47.9 µmol/min/mg (pH 5.0, temperature not specified in the publication) [Tiwari 2017]
Subunits in Bacillus subtilis: x * 57130, calculated, x * 57000, SDS-PAGE [Tiwari 2017]
pH optimum in Bacillus subtilis: 5 [Tiwari 2017]
pH range in Bacillus subtilis: 7 (70% of maximum activity) [Tiwari 2017]
Temperature optimum in Bacillus subtilis: 50 °C [Tiwari 2017]
Temperature range in Bacillus subtilis: 80 °C (78% of maximum activity) [Tiwari 2017]
Thermal stability in Bacillus subtilis: 50 °C (48 h, 68% residual activity) [Tiwari 2017]
Crystal structure in Bacillus subtilis: molecular modeling of structure based on PDB entry 2XHY [Tiwari 2017]
Cloning in Bacillus subtilis: expression in Escherichia coli [Tiwari 2017]
Application in Bacillus subtilis: degradation (saccharification of pretreated paddy straw by supplementing beta-glucosidase enzyme results in 1.34fold higher glucose release) [Tiwari 2017]

Protein in Prevotella ruminicola: studied in [Wulff-Strobel 1995]
Natural substrates and products in Prevotella ruminicola: 4-O-beta-D-glucopyranosyl-D-glucose + H2O -> beta-D-glucose + D-glucose (cellobiose) [Wulff-Strobel 1995]; 4-O-beta-D-glucopyranosyl-D-glucose + H2O -> beta-D-glucose + D-glucose (less active) [Wulff-Strobel 1995]; 6-O-beta-D-glucopyranosyl-D-glucose + H2O -> beta-D-glucose + D-glucose (low activity) [Wulff-Strobel 1995]; 6-O-beta-D-glucopyranosyl-D-glucose + H2O -> beta-D-glucose + D-glucose (gentiobiose) [Wulff-Strobel 1995]; cellodextrin + H2O -> beta-D-glucose + ? (highest activity) [Wulff-Strobel 1995]
Substrates and products in Prevotella ruminicola: (4-hydroxyphenyl)-beta-D-glucopyranoside + H2O -> 4-hydroxyphenol + beta-D-glucopyranose (arbutin) [Wulff-Strobel 1995]; (4-hydroxyphenyl)-beta-D-glucopyranoside + H2O -> 4-hydroxyphenol + beta-D-glucopyranose (contribution to cyanide toxicity in ruminants) [Wulff-Strobel 1995]; (R)-alpha-[(6-O-beta-D-glucopyranosyl-beta-D-glucopyranosyl)oxy]benzeneacetonitrile + H2O -> HCN + ? (less active) [Wulff-Strobel 1995]; (R)-alpha-[(6-O-beta-D-glucopyranosyl-beta-D-glucopyranosyl)oxy]benzeneacetonitrile + H2O -> HCN + ? (amygdalin) [Wulff-Strobel 1995]; prunasin + H2O -> D-mandelonitrile + beta-D-glucose [Wulff-Strobel 1995]
Localisation in Prevotella ruminicola: membrane (extracellular localization) [Wulff-Strobel 1995]
Source tissue in Prevotella ruminicola: cell culture [Wulff-Strobel 1995]
Cloning in Prevotella ruminicola: expression in Escherichia coli [Wulff-Strobel 1995]

Protein in Aspergillus tubingensis: studied in [Decker 2000]
Substrates and products in Aspergillus tubingensis: cellobiose + H2O -> 2 beta-D-glucose [Decker 2000]; p-nitrophenyl-beta-D-glucopyranoside + H2O -> p-nitrophenol + beta-D-glucose [Decker 2000]
Inhibitors (-) in Aspergillus tubingensis: D-glucose [Decker 2000]
Ki in Aspergillus tubingensis: 5.8 mM for D-glucose (30°C, pH 4.6) [Decker 2000]
KM in Aspergillus tubingensis: 0.59 mM for p-nitrophenyl-beta-D-glucopyranoside (30°C, pH 4.6) [Decker 2000]
Post-translational modification in Aspergillus tubingensis: glycoprotein [Decker 2000]
Subunits in Aspergillus tubingensis: x * 111000, SDS-PAGE [Decker 2000]
Molecular weight in Aspergillus tubingensis: 111000 Da (x * 111000, SDS-PAGE) [Decker 2000]
pH optimum in Aspergillus tubingensis: 4.6 [Decker 2000]
pH range in Aspergillus tubingensis: 3-7 (approx. 20% of maximal activity at pH 3.0, approx. 10% of maximal activity at pH 7.0) [Decker 2000]
Temperature optimum in Aspergillus tubingensis: 65 °C [Decker 2000]
pI in Aspergillus tubingensis: 4.2 (isoelectric focusing) [Decker 2000]
Names used in Aspergillus tubingensis: T1 [Decker 2000]

Protein in Bos taurus: studied in [Sanchez-Fernandez 2014]
Inhibitors (-) in Bos taurus: 3,8-dibutylamino-7,8-dideoxy-5-octylimino-6-oxa-3-epi-australine [Sanchez-Fernandez 2014]; 7,8-dideoxy-3,8-didodecylamino-5-octylimino-6-oxa-3-epi-australine [Sanchez-Fernandez 2014]; 7,8-dideoxy-3,8-dioctylamino-5-octylimino-6-oxa-3-epi-australine [Sanchez-Fernandez 2014]; 7,8-dideoxy-3-hydroxy-8-octylamino-5-octylimino-6-oxa-3-epi-australine [Sanchez-Fernandez 2014]; 7,8-dideoxy-8-dodecylamino-3-hydroxy-5-octylimino-6-oxa-3-epi-australine [Sanchez-Fernandez 2014]; 8-butylamino-7,8-dideoxy-3-hydroxy-5-octylimino-6-oxa-3-epi-australine [Sanchez-Fernandez 2014]
Ki in Bos taurus: 0.0029 mM for 7,8-dideoxy-8-dodecylamino-3-hydroxy-5-octylimino-6-oxa-3-epi-australine (pH and temperature not specified in the publication) [Sanchez-Fernandez 2014]; 0.0096 mM for 7,8-dideoxy-3-hydroxy-8-octylamino-5-octylimino-6-oxa-3-epi-australine (pH and temperature not specified in the publication) [Sanchez-Fernandez 2014]; 0.012 mM for 7,8-dideoxy-3,8-dioctylamino-5-octylimino-6-oxa-3-epi-australine (pH and temperature not specified in the publication) [Sanchez-Fernandez 2014]; 0.025 mM for 7,8-dideoxy-3,8-didodecylamino-5-octylimino-6-oxa-3-epi-australine (pH and temperature not specified in the publication) [Sanchez-Fernandez 2014]; 0.051 mM for 8-butylamino-7,8-dideoxy-3-hydroxy-5-octylimino-6-oxa-3-epi-australine (pH and temperature not specified in the publication) [Sanchez-Fernandez 2014]; 0.058 mM for 3,8-dibutylamino-7,8-dideoxy-5-octylimino-6-oxa-3-epi-australine (pH and temperature not specified in the publication) [Sanchez-Fernandez 2014]
Names used in Bos taurus: beta-Glcase [Sanchez-Fernandez 2014]

Protein in Thermobispora bispora: studied in [Wright 1992]
Natural substrates and products in Thermobispora bispora: 4-O-beta-D-glucopyranosyl-D-glucose + H2O -> beta-D-glucose + D-glucose (cellobiose) [Wright 1992]; 4-O-beta-D-glucopyranosyl-D-glucose + H2O -> beta-D-glucose + D-glucose (cloned enzyme show greater activity against cellobiose than against aryl-beta-D-glucosides) [Wright 1992]
Substrates and products in Thermobispora bispora: 4-methylumbelliferyl-beta-D-glucoside + H2O -> 4-methylumbelliferone + beta-D-glucose [Wright 1992]
Activators (+) in Thermobispora bispora: beta-D-glucose (cloned enzyme is activated 2-3fold at 0.1-0.3 M) [Wright 1992]
Source tissue in Thermobispora bispora: genomic library [Wright 1992]
Molecular weight in Thermobispora bispora: 52280 Da (non-denaturating gradient PAGE) [Wright 1992]
pH optimum in Thermobispora bispora: 6.2 [Wright 1992]
Temperature optimum in Thermobispora bispora: 60 °C [Wright 1992]
Thermal stability in Thermobispora bispora: 60 °C (retaining 70% of its activity after 48 h) [Wright 1992]
Cloning in Thermobispora bispora: expression in Escherichia coli [Wright 1992]
Purification in Thermobispora bispora: to homogeneity, recombinant enzyme [Wright 1992]
Names used in Thermobispora bispora: BglB [Wright 1992]

Protein in Thermothelomyces heterothallicus: studied in [Roy 1989]
Substrates and products in Thermothelomyces heterothallicus: 4-nitrophenyl beta-D-glucopyranoside + H2O -> 4-nitrophenol + D-glucopyranose [Roy 1989]
KM in Thermothelomyces heterothallicus: 4.5 mM for 4-nitrophenyl-beta-D-glucopyranoside (non-immobilized soluble enzyme) [Roy 1989]; 5 mM for 4-nitrophenyl-beta-D-glucopyranoside (immobilized enzyme to polyacrylamide gel) [Roy 1989]; 5.2 mM for 4-nitrophenyl-beta-D-glucopyranoside (immobilized enzyme to CNBr-Sepharose) [Roy 1989]
Localisation in Thermothelomyces heterothallicus: extracellular [Roy 1989]
Source tissue in Thermothelomyces heterothallicus: cell culture [Roy 1989]
pH optimum in Thermothelomyces heterothallicus: 4.8 (for non-immobilized and immobilized enzyme preparations) [Roy 1989]
Temperature optimum in Thermothelomyces heterothallicus: 60 °C (non-immobilized enzyme preparation) [Roy 1989]; 70 °C (immobilized enzyme to CNBr-Sepharose) [Roy 1989]
pH stability in Thermothelomyces heterothallicus: 4.5-6 (stable within, soluble and immobilized enzyme preparations) [Roy 1989]
Thermal stability in Thermothelomyces heterothallicus: 60 °C (stable for 1 h, immobilized enzyme shows better stability) [Roy 1989]
Purification in Thermothelomyces heterothallicus: partial [Roy 1989]

Protein in Trametes versicolor: studied in [Evans 1985]
Natural substrates and products in Trametes versicolor: 4-O-beta-D-glucopyranosyl-D-glucose + H2O -> beta-D-glucose + D-glucose (cellobiose) [Evans 1985]
Substrates and products in Trametes versicolor: 4-nitrophenyl beta-D-glucopyranoside + H2O -> 4-nitrophenol + D-glucopyranose [Evans 1985]; cellobiose + H2O -> 2 beta-D-glucose [Evans 1985]
Inhibitors (-) in Trametes versicolor: beta-D-glucose (competitive inhibition, Ki: 1.8 mM) [Evans 1985]; cellobiose (substrate inhibition at high concentrations) [Evans 1985]
KM in Trametes versicolor: 0.27 mM for 4-nitrophenyl-beta-D-glucopyranoside [Evans 1985]; 2.94 mM for cellobiose [Evans 1985]
Localisation in Trametes versicolor: extracellular [Evans 1985]
Source tissue in Trametes versicolor: cell culture [Evans 1985]
Post-translational modification in Trametes versicolor: glycoprotein [Evans 1985]
Molecular weight in Trametes versicolor: 300000 Da (gel filtration) [Evans 1985]
Purification in Trametes versicolor: partial [Evans 1985]

Protein in Humicola sp.: studied in [Araujo 1983]
Substrates and products in Humicola sp.: 4-nitrophenyl beta-D-glucopyranoside + H2O -> 4-nitrophenol + D-glucopyranose [Araujo 1983]
Inhibitors (-) in Humicola sp.: 4-nitrophenyl-beta-D-glucopyranoside (inhibition of intracellular enzyme if higher than 0.4 mM) [Araujo 1983]
KM in Humicola sp.: 0.135 mM for 4-nitrophenyl-beta-glucopyranoside (extracellular enzyme) [Araujo 1983]; 0.41 mM for 4-nitrophenyl-beta-D-glucopyranoside (intracellular enzyme) [Araujo 1983]
Localisation in Humicola sp.: extracellular [Araujo 1983]; intracellular [Araujo 1983]
Source tissue in Humicola sp.: cell culture [Araujo 1983]
pH optimum in Humicola sp.: 5 (intra- and extracellular enzymes) [Araujo 1983]
Temperature optimum in Humicola sp.: 55 °C (intracellular enzyme) [Araujo 1983]; 75 °C (extracellular enzyme) [Araujo 1983]
Thermal stability in Humicola sp.: 60 °C (extracellular enzyme: 25% loss of activity in 1 h, intracellular enzyme: 80% loss of activity in 1 h) [Araujo 1983]
Stability in Humicola sp.: storage at -13°C, 4°C or 25°C for 71 days: extracellular enzyme unaffected [Araujo 1983]

Protein in Phlebotomus papatasi: desert and oasis flies studied, male and female, Neot Hakikar (oasis), Jordan Valley spring (wet), Kfar Adumim starved (arid), Jordan Valley autumn (arid) [Jacobson 2007]
Substrates and products in Phlebotomus papatasi: 4-nitrophenyl beta-D-glucopyranoside + H2O -> 4-nitrophenol + D-glucopyranose (activity measured in total fly homogenates, substrate concentration of 60 mM in citrate buffer) [Jacobson 2007]
Activators (+) in Phlebotomus papatasi: Inositol (constant enzyme activation, values of relative activation about 40%) [Jacobson 2007]
Inhibitors (-) in Phlebotomus papatasi: erythritol (73.3% relative inhibition) [Jacobson 2007]; glucose (80.3% relative inhibition, efective inhibitor) [Jacobson 2007]; Inositol (20% relative inhibition, poor inhibitor) [Jacobson 2007]; inhibiting saccharides used at three concentrations, 10, 50, and 100 mM [Jacobson 2007]; sucrose (36.4% relative inhibition) [Jacobson 2007]
Specific activity in Phlebotomus papatasi: assay described, enzyme activity measured in homogenates of 10 to 15 male and female flies before and after sucrose meals, monitoring by spectroscopy, values of relative activity shown, more activity produced by flies of the arid region than of those originating in sugar-rich environments, activity in desert females (Jordan Valley autumn line) decreased by 30.5% but increased in desert males by 14.7% [Jacobson 2007]
Source tissue in Phlebotomus papatasi: whole body (whole fly homogenates) [Jacobson 2007]
pH optimum in Phlebotomus papatasi: 6.6 (assay at, pH-optimum estimated for) [Jacobson 2007]
Application in Phlebotomus papatasi: analysis (comparison of glycolytic and chitinolytic enzyme activities between desert and oasis flies of Phlebotomus papatasi to evaluate potential differences in susceptibility to infection with Leishmania major) [Jacobson 2007]
Names used in Phlebotomus papatasi: beta-glucosidase [Jacobson 2007]

Protein in Fusarium sp.: aff. aethiopicum, GenBank Accession: HQ630964; aff. moniliformis, GenBank Accession: HQ630966 [Shrestha 2015]
Substrates and products in Fusarium sp.: 4-nitrophenyl beta-D-glucopyranoside + H2O -> 4-nitrophenol + D-glucopyranose [Shrestha 2015]
Specific activity in Fusarium sp.: 14 µmol/min/mg (37°C, pH 5.0, release of 4-nitrophenol from 4-nitrophenyl beta-D-glucopyranoside, activity in crude-cell-free fungal extracts collected from fungal cultures on Miscanthus cell walls after 4 weeks) [Shrestha 2015]; 19 µmol/min/mg (37°C, pH 5.0, release of 4-nitrophenol from 4-nitrophenyl beta-D-glucopyranoside, activity in crude-cell-free fungal extracts collected from fungal cultures on Miscanthus cell walls after 8 weeks) [Shrestha 2015]; 20 µmol/min/mg (37°C, pH 5.0, release of 4-nitrophenol from 4-nitrophenyl beta-D-glucopyranoside, activity in crude-cell-free fungal extracts collected from fungal cultures on Miscanthus cell walls after 2 weeks) [Shrestha 2015]; 22 µmol/min/mg (37°C, pH 5.0, release of 4-nitrophenol from 4-nitrophenyl beta-D-glucopyranoside, activity in crude-cell-free fungal extracts collected from fungal cultures on Miscanthus cell walls after 4 weeks) [Shrestha 2015]; 25 µmol/min/mg (37°C, pH 5.0, release of 4-nitrophenol from 4-nitrophenyl beta-D-glucopyranoside, activity in crude-cell-free fungal extracts collected from fungal cultures on Miscanthus cell walls after 1 week) [Shrestha 2015]; 27 µmol/min/mg (37°C, pH 5.0, release of 4-nitrophenol from 4-nitrophenyl beta-D-glucopyranoside, activity in crude-cell-free fungal extracts collected from fungal cultures on Miscanthus cell walls after 2 weeks) [Shrestha 2015]; 28 µmol/min/mg (37°C, pH 5.0, release of 4-nitrophenol from 4-nitrophenyl beta-D-glucopyranoside, activity in crude-cell-free fungal extracts collected from fungal cultures on Miscanthus cell walls after 1 week) [Shrestha 2015]; 100 µmol/min/mg (37°C, pH 5.0, release of 4-nitrophenol from 4-nitrophenyl beta-D-glucopyranoside, activity in crude-cell-free fungal extracts collected from fungal cultures on Miscanthus cell walls after 8 weeks) [Shrestha 2015]
Localisation in Fusarium sp.: extracellular [Shrestha 2015]
pH optimum in Fusarium sp.: 5 (assay at) [Shrestha 2015]
Temperature optimum in Fusarium sp.: 37 °C (assay at) [Shrestha 2015]

Protein in Trichoderma sp.: aff. atroviride, GenBank Accession: HQ630969; aff. koningii, GenBank Accession: HQ630959 [Shrestha 2015]
Substrates and products in Trichoderma sp.: 4-nitrophenyl beta-D-glucopyranoside + H2O -> 4-nitrophenol + D-glucopyranose [Shrestha 2015]
Specific activity in Trichoderma sp.: 194 µmol/min/mg (37°C, pH 5.0, release of 4-nitrophenol from 4-nitrophenyl beta-D-glucopyranoside, activity in crude-cell-free fungal extracts collected from fungal cultures on Miscanthus cell walls after 8 weeks) [Shrestha 2015]; 320 µmol/min/mg (37°C, pH 5.0, release of 4-nitrophenol from 4-nitrophenyl beta-D-glucopyranoside, activity in crude-cell-free fungal extracts collected from fungal cultures on Miscanthus cell walls after 4 weeks) [Shrestha 2015]; 379 µmol/min/mg (37°C, pH 5.0, release of 4-nitrophenol from 4-nitrophenyl beta-D-glucopyranoside, activity in crude-cell-free fungal extracts collected from fungal cultures on Miscanthus cell walls after 2 weeks) [Shrestha 2015]; 405 µmol/min/mg (37°C, pH 5.0, release of 4-nitrophenol from 4-nitrophenyl beta-D-glucopyranoside, activity in crude-cell-free fungal extracts collected from fungal cultures on Miscanthus cell walls after 8 weeks) [Shrestha 2015]; 440 µmol/min/mg (37°C, pH 5.0, release of 4-nitrophenol from 4-nitrophenyl beta-D-glucopyranoside, activity in crude-cell-free fungal extracts collected from fungal cultures on Miscanthus cell walls after 4 weeks) [Shrestha 2015]; 493 µmol/min/mg (37°C, pH 5.0, release of 4-nitrophenol from 4-nitrophenyl beta-D-glucopyranoside, activity in crude-cell-free fungal extracts collected from fungal cultures on Miscanthus cell walls after 2 weeks) [Shrestha 2015]; 494 µmol/min/mg (37°C, pH 5.0, release of 4-nitrophenol from 4-nitrophenyl beta-D-glucopyranoside, activity in crude-cell-free fungal extracts collected from fungal cultures on Miscanthus cell walls after 1 week) [Shrestha 2015]; 739 µmol/min/mg (37°C, pH 5.0, release of 4-nitrophenol from 4-nitrophenyl beta-D-glucopyranoside, activity in crude-cell-free fungal extracts collected from fungal cultures on Miscanthus cell walls after 1 week) [Shrestha 2015]
Localisation in Trichoderma sp.: extracellular [Shrestha 2015]
pH optimum in Trichoderma sp.: 5 (assay at) [Shrestha 2015]
Temperature optimum in Trichoderma sp.: 37 °C (assay at) [Shrestha 2015]

Protein in Thermotoga petrophila DSM 13995: Tpet_0898 (A5IL43) [Shi 2018]; Tpet_0898 (A5IL43), Tpet_0952 (A5IL97) [Colussi 2015]; Tpet_0952 (A5IL97) [Haq 2012b]
Substrates and products in Thermotoga petrophila DSM 13995: 4-nitrophenyl beta-D-glucopyranoside + H2O -> 4-nitrophenol + D-glucopyranose [Shi 2018, Haq 2012b]; 4-nitrophenyl beta-D-glucopyranoside + H2O -> nitrophenol + D-glucose [Shi 2018]; cellobiose + H2O -> 2 D-glucose [Shi 2018]; cellobiose + H2O -> 2 D-glucose (the highest activity with cellobiose as the substrate approaches 1.7 U/g, native enzyme and enzyme immobilized on macroporous resin NKA-9 modified with polyethylenimine and glutaraldehyde) [Shi 2018]; cellulose + H2O -> ? [Shi 2018]; 4-nitrophenyl beta-D-glucopyranoside + H2O -> 4-nitrophenol + D-glucose [Colussi 2015]; 4-nitrophenyl beta-D-cellobioside + H2O -> 4-nitrophenol + D-cellobiose [Haq 2012b]; 4-nitrophenyl beta-D-fucopyranoside + H2O -> 4-nitrophenol + D-fucopyranose [Haq 2012b]; 4-nitrophenyl beta-D-galactopyranoside + H2O -> 4-nitrophenol + D-galactopyranose [Haq 2012b]; 4-nitrophenyl beta-D-xylopyranoside + H2O -> 4-nitrophenol + D-xylose [Haq 2012b]

Protein in Kuraishia molischiana: studied in [Janbon 1995]
Substrates and products in Kuraishia molischiana: 4-nitrophenyl beta-D-glucopyranoside + H2O -> 4-nitrophenol + D-glucopyranose [Janbon 1995]
Specific activity in Kuraishia molischiana: 56 µmol/min/mg [Janbon 1995]
Localisation in Kuraishia molischiana: extracellular [Janbon 1995]
Source tissue in Kuraishia molischiana: cell culture [Janbon 1995]
Post-translational modification in Kuraishia molischiana: glycoprotein (enzyme from mutant strain contains 70%, w/w, carbohydrate, wild-type enzyme 60% carbohydrate, w/w) [Janbon 1995]
Molecular weight in Kuraishia molischiana: 330000 Da (native electrophoresis) [Janbon 1995]; 380000 Da (native electrophoresis, enzyme from mutant strain) [Janbon 1995]
pH optimum in Kuraishia molischiana: 3.5 (enzyme from mutant strain) [Janbon 1995]
Temperature optimum in Kuraishia molischiana: 30 °C (enzyme from mutant strain) [Janbon 1995]
Thermal stability in Kuraishia molischiana: 50 °C (enzyme from mutant strain stable up to for 30 min, wild-type enzyme retains 75% of its initial activity) [Janbon 1995]
Purification in Kuraishia molischiana: to homogeneity, chromatography steps, wild-type and enzyme from mutant strain [Janbon 1995]

Protein in Aspergillus foetidus: studied in [Decker 2000]
Substrates and products in Aspergillus foetidus: p-nitrophenyl-beta-D-glucopyranoside + H2O -> p-nitrophenol + beta-D-glucose [Decker 2000]
Inhibitors (-) in Aspergillus foetidus: D-glucose [Decker 2000]; p-nitrophenyl-beta-D-glucopyranoside (minimal substrate inhibition above 1.5 mM) [Decker 2000]
Ki in Aspergillus foetidus: 8.1 mM for D-glucose (30°C, pH 5.0) [Decker 2000]
KM in Aspergillus foetidus: 0.41 mM for p-nitrophenyl-beta-D-glucopyranoside (30°C, pH 4.6) [Decker 2000]
Post-translational modification in Aspergillus foetidus: glycoprotein [Decker 2000]
Subunits in Aspergillus foetidus: x * 120000-142000, SDS-PAGE [Decker 2000]
pH optimum in Aspergillus foetidus: 4.8 [Decker 2000]
Temperature optimum in Aspergillus foetidus: 65 °C [Decker 2000]
pI in Aspergillus foetidus: 4.2 (isoelectric focusing) [Decker 2000]
Names used in Aspergillus foetidus: F1 [Decker 2000]

Protein in Aureobasidium pullulans: studied in [Leite 2007]
Natural substrates and products in Aureobasidium pullulans: an important enzyme of the cellulolytic complex necessary for the complete degrading of cellulose [Leite 2007]
KM in Aureobasidium pullulans: kinetics and thermodynamics [Leite 2007]
Source tissue in Aureobasidium pullulans: cultivation in corn-cob by solid state fermentation [Leite 2007]
pH optimum in Aureobasidium pullulans: 4-4.5 [Leite 2007]
Temperature optimum in Aureobasidium pullulans: 80 °C [Leite 2007]
pH stability in Aureobasidium pullulans: 4.5-9.5 (purified enzyme, stable) [Leite 2007]
Thermal stability in Aureobasidium pullulans: thermoinactivation followed first-order kinetics, overview [Leite 2007]; 75 °C (1 h, purified enzyme, 98% remaining activity) [Leite 2007]; 80 °C (purified enzyme, half-life is 90 min) [Leite 2007]
Purification in Aureobasidium pullulans: native enzyme 46.3fold to homogeneity by ammonium sulfate fractionation, dialysis, anion exchange chromatography, gel filtration, and ultrafiltration [Leite 2007]
Names used in Aureobasidium pullulans: cellobiase [Leite 2007]

Protein in Humicola insolens RP86: from feces of Lama glama at the Ribeirao Preto Municipal Zoo (SP, Brazil) [Meleiro 2014]; A0A076JRL8 [Souza 2014]
Natural substrates and products in Humicola insolens RP86: cellobiose + H2O -> 2 beta-D-glucose [Meleiro 2014]
Substrates and products in Humicola insolens RP86: 4-nitrophenyl beta-D-glucopyranoside + H2O -> 4-nitrophenol + beta-D-glucose [Meleiro 2014]; 4-nitrophenyl beta-D-xyloside + H2O -> 4-nitrophenol + D-xylose [Meleiro 2014]; no activity with 4-nitrophenyl-beta-D-galactopyranoside, 4-nitrophenyl-beta-D-furanoside, lactose, maltose, trehalose, and sucrose, and poor activity with carboxymethyl cellulose, and Avicel, substrate specificity, overview [Meleiro 2014]; salicin + H2O -> ? [Meleiro 2014]; 4-nitrophenyl beta-D-glucopyranoside + H2O -> 4-nitrophenol + D-glucose [Souza 2014]; cellobiose + H2O -> 2 D-glucose [Souza 2014]; lactose + H2O -> D-glucose + D-galactose [Souza 2014]; broad substrate specificity, specific for substrates having beta-glycosidic linkages, with strong preference for glucose, followed by galactose, at the non-reducing end. No activity with sucrose, maltose and trehalose, carboxymethyl cellulose and avicel [Souza 2014]; salicin + H2O -> D-glucose + salicyl alcohol [Souza 2014]

References:
[Janbon 1995] Janbon, G.; Derancourt, J.; Chemardin, P.; Arnaud, A.; Galzy, P. A very stable beta-glucosidase from a Candida molischiana mutant strain: enzymatic properties, sequencing, and homology with other yeast beta-glucosidases (1995), Biosci. Biotechnol. Biochem., 59, 1320-1322.
[Wulff-Strobel 1995] Wulff-Strobel, C.R.; Wilson, D.B. Cloning, sequencing, and characterization of a membrane-associated Prevotella ruminicola B14 beta-glucosidase with cellodextrinase and cyanoglycosidase activities (1995), J. Bacteriol., 177, 5884-5890.
[Wright 1992] Wright, R.M.; Yablonsky, M.D.; Shalita, Z.P.; Goyal, A.K.; Eveleigh, D.E. Cloning, characterization, and nucleotide sequence of a gene encoding Microbispora bispora BglB, a thermostable beta-glucosidase expressed in Escherichia coli (1992), Appl. Environ. Microbiol., 58, 3455-3465.
[Roy 1989] Roy, S.K.; Raha, S.K.; Dey, S.K.; Chakrabarty, S.L. Immobilization of beta-glucosidase from Myceliophthora thermophila D-14 (1989), Enzyme Microb. Technol., 11, 431-435.
[Evans 1985] Evans, C.S. Properties of the beta-D-glucosidase (cellobiase) from the wood-rotting fungus, Coriolus versicolor (1985), Appl. Microbiol. Biotechnol., 22, 128-131.
[Araujo 1983] Araujo, E.F.; Barros, E.G.; Caldas, R.A.; Silva, D.O. beta-Glucosidase activity of thermophilic cellulolytic fungus, Humicola sp. (1983), Biotechnol. Lett., 5, 781-784.
[Decker 2000] Decker, C.H.; Visser, J.; Schreier, P. beta-Glucosidases from five black Aspergillus species: Study of their physico-chemical and biocatalytic properties (2000), J. Agric. Food Chem., 48, 4929-4936.
[Barbagallo 2004] Barbagallo, R.N.; Spagna, G.; Palmeri, R.; Restuccia, C.; Giudici, P. Selection, characterization and comparison of beta-glucosidase from mould and yeasts employable for enological applications (2004), Enzyme Microb. Technol., 35, 58-66.
[Mase 2004] Mase, T.; Mori, S.; Yokoe, M. Purification, characterization, and a potential application of beta-glucosidase from Aspergillus pulverulentus YM-80 (2004), J. Appl. Glycosci., 51, 211-216.
[Jacobson 2007] Jacobson, R.L.; Studentsky, L.; Schlein, Y. Glycolytic and chitinolytic activities of Phlebotomus papatasi (Diptera: Psychodidae) from diverse ecological habitats (2007), Folia Parasitol., 54, 301-309.
[Leite 2007] Leite, R.S.; Gomes, E.; da Silva, R. Characterization and comparison of thermostability of purified beta-glucosidases from a mesophilic Aureobasidium pullulans and a thermophilic Thermoascus aurantiacus (2007), Process Biochem., 42, 1101-1106.
[Fan 1985] Fan, T.W.; Conn, E.E. Isolation and characterization of two cyanogenic beta-glucosidases from flax seeds (1985), Arch. Biochem. Biophys., 243, 361-73.
[Sanchez-Fernandez 2014] Sanchez-Fernandez, E.M.; Alvarez, E.; Ortiz Mellet, C.; Garcia Fernandez, J.M. Synthesis of multibranched australine derivatives from reducing castanospermine analogues through the amadori rearrangement of gem-diamine intermediates: selective inhibitors of beta-glucosidase (2014), J. Org. Chem., 79, 11722-11728.
[Meleiro 2014] Meleiro, L.; Zimbardi, A.; Souza, F.; Masui, D.; Silva, T.; Jorge, J.; Furriel, R. A novel beta-glucosidase from Humicola insolens with high potential for untreated waste paper conversion to sugars (2014), Appl. Biochem. Biotechnol., 173, 391-408.
[Shrestha 2015] Shrestha, P.; Ibanez, A.B.; Bauer, S.; Glassman, S.I.; Szaro, T.M.; Bruns, T.D.; Taylor, J,W. Fungi isolated from Miscanthus and sugarcane: biomass conversion, fungal enzymes, and hydrolysis of plant cell wall polymers (2015), Biotechnol. Biofuels, 8, 38.
[Souza 2014] Souza, F.; Meleiro, L.; Machado, C.; Zimbardi, A.; Maldonado, R.; Souza, T.; Masui, D.; Murakami, M.; Jorge, J.; Ward, R.; Furriel, R. Gene cloning, expression and biochemical characterization of a glucose- and xylose-stimulated beta-glucosidase from Humicola insolens RP86 (2014), J. Mol. Catal. B, 106, 1-10 .
[Tiwari 2017] Tiwari, R.; Singh, P.; Singh, S.; Nain, P.; Nain, L.; Shukla, P. Bioprospecting of novel thermostable beta-glucosidase from Bacillus subtilis RA10 and its application in biomass hydrolysis (2017), Biotechnol. Biofuels, 10, 246 .
[Shi 2018] Shi, X.; Zhao, L.; Pei, J.; Ge, L.; Wan, P.; Wang, Z.; Xiao, W. Highly enhancing the characteristics of immobilized thermostable beta-glucosidase by Zn2+ (2018), Process Biochem., 66, 89-96 .
[Colussi 2015] Colussi, F.; Da Silva, V.; Miller, I.; Cota, J.; De Oliveira, L.; De Oliveira Neto, M.; Squina, F.; Garcia, W. Oligomeric state and structural stability of two hyperthermophilic beta-glucosidases from Thermotoga petrophila (2015), Amino Acids, 47, 937-948 .
[Haq 2012b] Haq, I.; Khan, M.; Muneer, B.; Hussain, Z.; Afzal, S.; Majeed, S.; Rashid, N.; Javed, M.; Ahmad, I. Cloning, characterization and molecular docking of a highly thermostable beta-1,4-glucosidase from Thermotoga petrophila (2012), Biotechnol. Lett., 34, 1703-1709 .